# (9Z,15Z)-(13S)-12,13-Epoxyoctadeca-9,11,15-trienoic acid + H2O <=> 9-Hydroxy-12-oxo-10(E),15(Z)-octadecadienoic acid
KEGG reaction R12140

Equation:
(9Z,15Z)-(13S)-12,13-Epoxyoctadeca-9,11,15-trienoic acid + H2O <=> 9-Hydroxy-12-oxo-10(E),15(Z)-octadecadienoic acid

Compounds:
* H2O (C00001, H2O)
* (9Z,15Z)-(13S)-12,13-Epoxyoctadeca-9,11,15-trienoic acid (C04672, C18H28O3)
* 9-Hydroxy-12-oxo-10(E),15(Z)-octadecadienoic acid (C21923, C18H30O4)

Pathways:
* alpha-Linolenic acid metabolism (map00592)
* Biosynthesis of secondary metabolites (map01110)

Comment:
* spontaneous
